a lipid A disaccharide (cpd39486) in ModelSEED biochemistry

formula C24H35N2O20PR4, charge -2; SMILES *[C@@H](O)CC(=O)N[C@H]1[C@H](OC[C@H]2O[C@H](OP(=O)([O-])[O-])[C@H](NC(=O)C[C@@H](*)O)[C@@H](OC(=O)C[C@@H](*)O)[C@@H]2O)O[C@H](CO)[C@@H](O)[C@@H]1OC(=O)C[C@@H](*)O

ChEBI 176343

Formed in:
- a UDP-2-N,3-O-bis[(3R)-3-hydroxyacyl]-alpha-D-glucosamine + a lipid X <=> UDP + H+ + a lipid A disaccharide (rxn56406)
Consumed in:
- ATP + a lipid A disaccharide <=> ADP + H+ + a lipid IVA (rxn56409)